Published model iRS1597: Methane metabolism
Organism: Arabidopsis thaliana
2 reactions and 8 genes.
The model file names no subsystems; reactions are grouped by the subsystem or pathway that their identifiers have in BiGG, VMH, KEGG or MetaCyc, so a group may be only a fragment of its pathway.

1. D-fructose-1,6-bisphosphate D-glyceraldehyde-3-phosphate-lyase
   Glycerone phosphate + D-Glyceraldehyde 3-phosphate => D-Fructose 1,6-bisphosphate  (plastid)
   Genes: PDE345 [AT2G01140] or FBA1 [AT2G21330] or (FBA6 [AT2G36460] and FBA8 [AT3G52930] and FBA2 [AT4G38970] and FBA4 [AT5G03690]) or FBA7 [AT4G26520]

2. D-Fructose-1,6-bisphosphate 1-phosphohydrolase
   H2O + D-Fructose 1,6-bisphosphate => Orthophosphate + D-Fructose 6-phosphate  (plastid)
   Genes: HCEF1 [AT3G54050]

Genes: HCEF1, PDE345, FBA1, FBA6, FBA8, FBA2, FBA4, FBA7